MNXR96982: Cob(I)yrinic acid a,c-diamide adenosyltransferase

Reaction: triphosphate + Adenosyl cobyrinate diamide = ATP + Cob(I)yrinate a,c diamide
Not balanced or not checked.
Compounds:
- triphosphate (MNXM332; chebi:18036), O10P3, charge -5, SMILES O=P([O-])([O-])OP(=O)([O-])OP(=O)([O-])[O-]
- Adenosyl cobyrinate diamide (MNXM735499; biggM:adcobdam), C55H68CoN11O15, charge -4, SMILES C/C1=C2/N([Co+]C[C@H]3O[C@@H](N4C=NC5=C4N=CN=C5N)[C@H](O)[C@@H]3O)[C@H]([C@H](CC(=O)[O-])[C@@]2(C)CCC(=O)[O-])[C@]2(C)N=C(/C(C)=C3\N=C(/C=C4\N=C1[C@@H](CCC(=O)[O-])C4(C)C)[C@@H](CCC(=O)[O-])[C@]3(C)CC(N)=O)[C@@H](CCC(=O)[O-])[C@]2(C)CC(N)=O
- ATP (MNXM3; chebi:30616), C10H12N5O13P3, charge -4, SMILES NC1=NC=NC2=C1N=CN2[C@@H]1O[C@H](COP(=O)([O-])OP(=O)([O-])OP(=O)([O-])[O-])[C@@H](O)[C@H]1O
- Cob(I)yrinate a,c diamide (MNXM741370; biggM:co1dam)
EC numbers: 2.5.1.17 (corrinoid adenosyltransferase)

The same reaction in each source database:
- BiGG CYRDAAT (Cob(I)yrinic acid a,c-diamide adenosyltransferase): Inorganic triphosphate + Adenosyl cobyrinate diamide = ATP C10H12N5O13P3 + H+ + Cob(I)yrinate a,c diamide
